Biosynthesis of MS-271 in Streptomyces sp.

Organism: Streptomyces sp. (NCBI taxon 1931)
Biosynthetic class: other
Locus: LC381634.1, positions 10368-22235
Annotation: completeness unknown, quality questionable, entry retired (Duplicate of BGC0001920).

Compounds
- MS-271: bioactivity: antiviral

Genes, in cluster order
- mslR1 (BBD82036.1; 230 aa, - strand): LuxR family transcriptional regulator. predicted role: regulatory
- mslG (BBD82037.1; 377 aa, + strand): sensor histidine kinase. predicted role: regulatory
- mslD1 (BBD82038.1; 307 aa, + strand): ABC transporter. predicted role: transport
- mslD2 (BBD82039.1; 250 aa, + strand): ABC transporter
- mslA (BBD82040.1; 42 aa, + strand): MS-271 precursor peptide
- mslC (BBD82041.1; 613 aa, + strand): asparagine synthetase. predicted role: biosynthetic; domains Asn_synthase
- mslB1 (BBD82042.1; 87 aa, + strand): PqqD family protein. predicted role: biosynthetic, additional; domains PF05402
- mslB2 (BBD82043.1; 156 aa, + strand): cysteine protease. predicted role: biosynthetic; domains PF13471
- mslD3 (BBD82044.1; 321 aa, + strand): ABC transporter. predicted role: transport
- mslD4 (BBD82045.1; 289 aa, + strand): ABC transporter. predicted role: transport
- mslE (BBD82046.1; 181 aa, + strand): DoxX family protein
- mslF (BBD82047.1; 246 aa, + strand): protein disulfide isomerase
- mslH (BBD82048.1; 440 aa, + strand): hypothetical protein
- mslR2 (BBD82049.1; 224 aa, + strand): LuxR family transcriptional regulator. predicted role: regulatory

References: PMID 29974638

See also: BGC0001920